One subsystem of iRM23NL: Genome-scale metabolic model of Rothia mucilaginosa DSM20746 (BioModels MODEL2310240001), a genome-scale metabolic model of Rothia mucilaginosa ATCC 25296: 2 reactions and 3 genes.

- 5 H+ + 3 NADH + Nitrite -> 2 H2O + 3 NAD+ + Ammonium in the cytosol. Nitrite Reductase (NADH) (EC 1.7.1.15, 1.7.1.4), encoded by nirB or (nirB and nirD).
- ATP + L-Glutamate + Ammonium -> ADP + L-Glutamine + H+ + Phosphate in the cytosol. Glutamine synthetase (EC 6.3.1.2), encoded by glnA or glnA.

Genes: nirB, nirD, glnA

Subsystem: Nitrogen metabolism